PTDSS2, phosphatidylserine synthase 2 (Homo sapiens)
====================================================

Lipid-related gene in the LIPID MAPS Proteome Database (LMP001486). Gene ID 81490. UniProt Q9BVG9.

Synonyms: PSS2
Map Location: 11p15.5
EC Number: 2.7.8.29
Summary: Phosphatidylserine (PS) accounts for 5 to 10% of cell membrane phospholipids. In addition to its role as a structural component, PS is involved in cell signaling, blood coagulation, and apoptosis. PS is synthesized by a calcium-dependent base-exchange reaction catalyzed by PS synthases (EC 2.7.8.8), like PTDSS2, that exchange L-serine for the polar head group of phosphatidylcholine (PC) or phosphatidylethanolamine (PE) (Sturbois-Balcerzak et al., 2001 [PubMed 11084049]).[supplied by OMIM, May 2009]
Biophysicochemical Properties: Kinetic parameters: KM=120 uM for serine (in the presence of 1 mM PE) ; Vmax=0.57 mmol/h/mg enzyme ; pH dependence: Optimum pH is around 7.5. ;
Catalytic Activity: L-1-phosphatidylethanolamine + L-serine = L-1- phosphatidylserine + ethanolamine.
Enzyme Regulation: Inhibited in both the MAM and the ER per se by ethanolamine. Requires calcium ions.
Function: Catalyzes a base-exchange reaction in which the polar head group of phosphatidylethanolamine (PE) or phosphatidylcholine (PC) is replaced by L-serine. PTDSS2 is specific for phosphatatidylethanolamine and does not act on phosphatidylcholine.
Pathway: Phospholipid metabolism; phosphatidylserine biosynthesis.
Similarity: Belongs to the phosphatidyl serine synthase family.
Subcellular Location: Endoplasmic reticulum membrane {ECO
KEGG pathways: Glycerophospholipid metabolism; Metabolic pathways
Reactome pathways: Glycerophospholipid biosynthesis; Synthesis of PS
GO function: CDP-diacylglycerol-serine O-phosphatidyltransferase activity (IEA)
GO process: glycerophospholipid biosynthetic process (TAS); phosphatidylserine biosynthetic process (TAS); phospholipid metabolic process (TAS); small molecule metabolic process (TAS)
GO component: endoplasmic reticulum membrane (ISS); integral component of membrane (IEA); membrane (ISS)
Domains: Phosphatidyl serine synthase